CDH18
Organism: Homo sapiens
Identifier: Q13634
Protein name: Cadherin-18

Regulation collected from pathway and interaction resources:
- FOXA1 (Hepatocyte nuclear factor 3-alpha) regulates transcription of CDH18 [JASPAR, PAZAR, ReMap, DoRothEA confidence B; PMID 21572391]
- Binding partners, no direction known: CDH6 [HPRD, SPIKE; PMID 10207020, 10861224, 16189514]

Intercellular roles and location: adhesion, cell adhesion, cell surface, plasma membrane, plasma membrane transmembrane, transmembrane, transmembrane predicted